Source: MetaCyc pathway diagram

Processes:
1. H+ + 2 pyruvate => (S)-2-acetolactate + CO2
   catalysed by: AHAS (IlvG, IlvM) (needs or is activated by FAD, thiamine diphosphate) (inhibited by sulfometuron methyl, glyoxylate); AHAS (IlvB, IlvH) (needs or is activated by FAD, thiamine diphosphate) (inhibited by val, (2R)-2,3-dihydroxy-3-methylbutanoate, leu, 3-methyl-2-oxobutanoate, ile); acetolactate synthase / acetohydroxybutanoate synthase (IlvH, IlvI) (needs or is activated by thiamine diphosphate, FAD, Mg2+) (inhibited by ile, val, leu, sulfometuron methyl); AHASI (IlvB, IlvN) (needs or is activated by thiamine diphosphate, FAD, Mg2+) (inhibited by 2-oxobutanoate, leu, val); BudB; acetohydroxy-acid synthase (IlvB, IlvN) (needs or is activated by thiamine diphosphate, Mg2+, a flavin) (inhibited by val, ile); Als
2. H+ + NADPH + (S)-2-acetolactate => NADP+ + (2R)-2,3-dihydroxy-3-methylbutanoate
3. (2R)-2,3-dihydroxy-3-methylbutanoate => H2O + 3-methyl-2-oxobutanoate
   catalysed by: IlvD (needs or is activated by a [4Fe-4S] iron-sulfur cluster) (inhibited by NaF, p-chloromercuribenzoate); IlvD (needs or is activated by Mg2+, Mn2+, Co2+, Fe2+, Ni2+, an iron-sulfur cluster) (inhibited by Cu2+, O2, hydrogen cyanide); IlvD (inhibited by leu, val)
4. 3-methyl-2-oxobutanoate + H+ => isobutanal + CO2
   catalysed by: pyruvate decarboxylase 2; pyruvate decarboxylase 3; KdcA (needs or is activated by Mg2+) (inhibited by phosphoramidon); pyruvate decarboxylase 1
5. NADH + isobutanal + H+ => NAD+ + isobutanol
   catalysed by: alcohol dehydrogenase I; alcohol dehydrogenase V; S-hydroxymethyl-glutathione dehydrogenase/S-nitrosoglutathione dehydrogenase; alcohol dehydrogenase III; alcohol dehydrogenase II; alcohol dehydrogenase IV

The pathway described above is: pyruvate fermentation to isobutanol (engineered)

Identifier: PWY-7111
